Biosynthesis of secondary metabolites in Corynebacterium striatum (part 2 of 2)
Subsystem of iCstr1116FB23 (BioModels MODEL2304270004), a genome-scale metabolic model of Corynebacterium striatum. It holds 193 reactions and 205 genes.

reaction | equation | compartment | EC | gene rule | PMID
Prephenate dehydrogenase | NAD+ + Prephenate → 3-(4-Hydroxyphenyl)pyruvate + CO2 + NADH | default | 1.3.1.12 | I6I73_06905 | -
Prephenate dehydratase | H+ + Prephenate → CO2 + H2O + Phenylpyruvate | default | 4.2.1.51, 4.2.1.91 | I6I73_08705 | -
Isochorismate synthase | Chorismate ⇌ Isochorismate | default | 5.4.4.2 | I6I73_02000 | -
Histidinol-phosphatase | H2O + L-Histidinol phosphate → L-Histidinol + Phosphate | default | 3.1.3.15 | I6I73_11840 or I6I73_04010 | -
Malate dehydrogenase | L-Malate + NAD+ ⇌ H+ + NADH + Oxaloacetate | default | 1.1.1.299, 1.1.1.37 | I6I73_08205 or I6I73_10645 | -
Phosphoenolpyruvate carboxykinase (GTP) | GTP + Oxaloacetate → CO2 + GDP + Phosphoenolpyruvate | default | 4.1.1.32 | I6I73_08905 | -
Enolase | D-Glycerate 2-phosphate ⇌ H2O + Phosphoenolpyruvate | default | 4.2.1.11 | I6I73_03165 | -
Pyruvate kinase | ADP + H+ + Phosphoenolpyruvate → ATP + Pyruvate | default | 2.7.1.40 | I6I73_11895 | -
Succinyl-CoA synthetase (ADP-forming) | ATP + CoA + Succinate ⇌ ADP + Phosphate + Succinyl-CoA | default | 6.2.1.5 | I6I73_09850 or (I6I73_07785 and I6I73_07790) | -
Ornithine carbamoyltransferase | Carbamoyl phosphate + L Ornithine ⇌ L-Citrulline + H+ + Phosphate | default | 2.1.3.3 | I6I73_01035 | -
Argininosuccinate synthase | L-Aspartate + ATP + L-Citrulline → AMP + N(omega)-(L-Arginino)succinate + H+ + Diphosphate | default | 6.3.4.5 | I6I73_01045 | -
Argininosuccinate lyase | N(omega)-(L-Arginino)succinate ⇌ L-Arginine + Fumarate | default | 4.3.2.1 | I6I73_01050 | -
Arginine deiminase | L-Arginine + H2O → L-Citrulline + Ammonium | default | 3.5.3.6 | I6I73_04455 | -
Arginase | L-Arginine + H2O → L Ornithine + Urea | default | 3.5.3.1 | - | -
Adenylosuccinate lyase | (S)-2-[5-Amino-1-(5-phospho-D-ribosyl)imidazole-4-carboxamido]succinate ⇌ 5-Amino-1-(5-Phospho-D-ribosyl)imidazole-4-carboxamide + Fumarate | default | 4.3.2.2 | I6I73_09715 | -
Fumarase | Fumarate + H2O ⇌ L-Malate | default | 4.2.1.2 | I6I73_03025 | -
Acyl Carrier Protein Synthase | CoA + H2O → 2 H+ + Pantetheine 4'-phosphate + Adenosine 3',5'-bisphosphate | default | 3.6.1.- | I6I73_06605 | -
Adenylate kinase | AMP + ATP ⇌ 2 ADP | default | 2.7.4.3 | I6I73_05515 | -
ATP phosphoribosyltransferase | ATP + 5-Phospho-alpha-D-ribose 1-diphosphate + 6 H+ → Diphosphate + 1-(5-Phosphoribosyl)-ATP | default | 2.4.2.17 | I6I73_01420 | -
Phosphoribosyl-ATP pyrophosphatase | H2O + 1-(5-Phosphoribosyl)-ATP → 7 H+ + Diphosphate + 1-(5-Phosphoribosyl)-AMP | default | 3.6.1.31 | I6I73_01425 | -
Phosphoribosyl-AMP cyclohydrolase | H2O + 1-(5-Phosphoribosyl)-AMP → 1-(5-Phosphoribosyl)-5-[(5-phosphoribosylamino)methylideneamino]imidazole-4-carboxamide | default | 3.5.4.19 | I6I73_11875 | -
1-(5-phosphoribosyl)-5-[(5-phosphoribosylamino)methylideneamino)imidazole-4-carboxamide isomerase | 1-(5-Phosphoribosyl)-5-[(5-phosphoribosylamino)methylideneamino]imidazole-4-carboxamide ⇌ 5-[(5-phospho-1-deoxyribulos-1-ylamino)methylideneamino]-1-(5-phosphoribosyl)imidazole-4-carboxamide | default | 5.3.1.16 | I6I73_11860 | -
Imidazole-glycerol-3-phosphate synthase | L-Glutamine + 5-[(5-phospho-1-deoxyribulos-1-ylamino)methylideneamino]-1-(5-phosphoribosyl)imidazole-4-carboxamide → 5-Amino-1-(5-Phospho-D-ribosyl)imidazole-4-carboxamide + D-erythro-1-(Imidazol-4-yl)glycerol 3-phosphate + L-Glutamate + H+ | default | 2.4.2.-, 4.1.3.- | I6I73_11855 and I6I73_11870 | -
Imidazoleglycerol-phosphate dehydratase | D-erythro-1-(Imidazol-4-yl)glycerol 3-phosphate → H2O + 3-(Imidazol-4-yl)-2-oxopropyl phosphate | default | 4.2.1.19 | I6I73_11840 | -
Catalase | 2 Hydrogen peroxide → 2 H2O + O2 | default | 1.11.1.21, 1.11.1.6 | I6I73_06670 | -
Diaminopimelate epimerase | LL-2,6-Diaminoheptanedioate ⇌ Meso-2,6-Diaminoheptanedioate | default | 5.1.1.7 | I6I73_00140 | -
Diaminopimelate decarboxylase | Meso-2,6-Diaminoheptanedioate + H+ → CO2 + L-Lysine | default | 4.1.1.20 | I6I73_02490 | -
Lysine decarboxylase | H+ + L-Lysine → 1,5-Diaminopentane + CO2 | default | 4.1.1.18 | I6I73_02765 | -
Dihydroxy-acid dehydratase (2,3-dihydroxy-3-methylbutanoate) | (R)-2,3-Dihydroxy-3-methylbutanoate → 3-Methyl-2-oxobutanoate + H2O | default | 4.2.1.9 | I6I73_02070 | -
Dihydroxy-acid dehydratase (2,3-dihydroxy-3-methylpentanoate) | (R)-2,3-Dihydroxy-3-methylpentanoate → (S)-3-Methyl-2-oxopentanoate + H2O | default | 4.2.1.9 | I6I73_02070 | -
2 Methylprop 2 enoyl CoA  2 Methylbut 2 enoyl CoA | Trans-2-Methylbut-2-enoyl-CoA + H2O → (S)-3-Hydroxy-2-methylbutyryl-CoA | default | 4.2.1.17 | I6I73_08320 or I6I73_08330 or I6I73_09400 or I6I73_03365 | -
3 hydroxyacyl CoA dehydrogenase  2 Methylacetoacetyl CoA | (S)-3-Hydroxy-2-methylbutyryl-CoA + NAD+ ⇌ 2-Methyl-3-acetoacetyl-CoA + H+ + NADH | default | 1.1.1.178, 1.1.1.35 | I6I73_10625 or I6I73_03340 or I6I73_04595 | -
2-Methylacetyl-CoA thiolase | 2-Methyl-3-acetoacetyl-CoA + CoA → Acetyl-CoA + Propanoyl-CoA | default | 2.3.1.16, 2.3.1.9 | I6I73_09750 or I6I73_03375 | -
Propionyl-CoA carboxylase | ATP + Bicarbonate + Propanoyl-CoA → ADP + H+ + (S)-Methylmalonyl-CoA + Phosphate | default | 6.4.1.3 | I6I73_04760 and I6I73_04805 | -
Ferrochelatase | Fe2+ + Protoporphyrin → 2 H+ + Protoheme C34H30FeN4O4 | default | 4.99.1.1 | I6I73_01510 | -
Heme O synthase | Farnesyl diphosphate + H2O + Protoheme C34H30FeN4O4 → Heme O C49H56FeN4O5 + Diphosphate | default | 2.5.1.- | I6I73_01640 | -
Glycerol 3 phosphate dehydrogenase  NAD | Dihydroxyacetone phosphate + H+ + NADH ⇌ Glycerol 3-phosphate + NAD+ | default | 1.1.1.8, 1.1.1.94 | I6I73_01890 | -
UTP-glucose-1-phosphate uridylyltransferase (irreversible) | D-Glucose 1-phosphate + H+ + UTP → Diphosphate + UDPglucose | default | 2.7.7.64, 2.7.7.9 | I6I73_03550 | -
Glucose-1-phosphate adenylyltransferase | ATP + D-Glucose 1-phosphate + H+ → ADPglucose + Diphosphate | default | 2.7.7.27 | I6I73_02725 | -
Glutamine phosphoribosyldiphosphate amidotransferase | L-Glutamine + H2O + 5-Phospho-alpha-D-ribose 1-diphosphate → L-Glutamate + Diphosphate + 5-Phospho-beta-D-ribosylamine | default | 2.4.2.14 | I6I73_09775 | -
Glycolate oxidase | Glycolate + O2 → Glyoxylate + Hydrogen peroxide | default | 1.1.3.15 | I6I73_02640 | -
Gluconokinase | ATP + D-Gluconate ⇌ 6-Phospho-D-gluconate + ADP + H+ | default | 2.7.1.12 | - | -
Phosphogluconate dehydrogenase | 6-Phospho-D-gluconate + NADP+ → CO2 + NADPH + D-Ribulose 5-phosphate | default | 1.1.1.351, 1.1.1.44 | I6I73_01250 | -
3,4-Dihydroxy-2-butanone-4-phosphate synthase | D-Ribulose 5-phosphate → 3,4-dihydroxy-2-butanone 4-phosphate + Formate + H+ | default | 4.1.99.12 | - | -
Riboflavin synthase | 4-(1-D-Ribitylamino)-5-aminouracil + 3,4-dihydroxy-2-butanone 4-phosphate → 6,7-Dimethyl-8-(1-D-ribityl)lumazine + 2 H2O + Phosphate + H+ | default | 2.5.1.78, 2.5.1.9 | I6I73_01715 | -
Riboflavin synthase | 2 6,7-Dimethyl-8-(1-D-ribityl)lumazine + 2 H+ → 4-(1-D-Ribitylamino)-5-aminouracil + Riboflavin | default | 2.5.1.9 | I6I73_01725 | -
Riboflavin kinase | ATP + Riboflavin + H+ → ADP + FMN C17H19N4O9P | default | 2.7.1.26 | I6I73_12330 | -
FMN adenylyltransferase | ATP + FMN C17H19N4O9P + H+ → FAD + Diphosphate | default | 2.7.7.2 | I6I73_12330 | -
FMN reductase | FMN C17H19N4O9P + NADH → Reduced FMN + NAD+ + H+ | default | 1.5.1.-, 1.5.1.36, 1.5.1.39, 1.5.1.41, 1.5.1.42 | I6I73_07160 or I6I73_00770 | -
Ribulose 5-phosphate 3-epimerase | D-Ribulose 5-phosphate ⇌ D-Xylulose 5-phosphate | default | 5.1.3.1 | I6I73_01735 | -
GTP cyclohydrolase II (25drapp) | GTP + 3 H2O → 2,5-Diamino-6-(ribosylamino)-4-(3H)-pyrimidinone 5'-phosphate + Formate + 2 H+ + Diphosphate | default | 3.5.4.25 | I6I73_01720 | -
Diaminohydroxyphosphoribosylaminopryrimidine deaminase (25drapp) | 2,5-Diamino-6-(ribosylamino)-4-(3H)-pyrimidinone 5'-phosphate + H2O + H+ → 5-Amino-6-(5'-phosphoribosylamino)uracil + Ammonium | default | 3.5.4.26 | I6I73_00570 or I6I73_01730 | -
5-amino-6-(5-phosphoribosylamino)uracil reductase | 5-Amino-6-(5'-phosphoribosylamino)uracil + H+ + NADPH → 5-Amino-6-(5'-phosphoribitylamino)uracil + NADP+ | default | 1.1.1.193 | I6I73_00570 or I6I73_01730 | -
Pyrimidine phosphatase | 5-Amino-6-(5'-phosphoribitylamino)uracil + H2O → 4-(1-D-Ribitylamino)-5-aminouracil + Phosphate | default | 3.1.3.-, 3.1.3.104 | I6I73_03430 | -
Hydroxypyruvate reductase (NADH) | H+ + Hydroxypyruvate + NADH → (R)-Glycerate + NAD+ | default | 1.1.1.26, 1.1.1.29, 1.1.1.81 | I6I73_10755 | -
Glycerate kinase | ATP + (R)-Glycerate → 3-Phospho-D-glycerate + ADP + H+ | default | 2.7.1.31 | I6I73_11920 | -
Phosphoglycerate dehydrogenase | 3-Phospho-D-glycerate + NAD+ → 3-Phosphohydroxypyruvate + H+ + NADH | default | 1.1.1.95 | I6I73_10755 or I6I73_02030 | -
Phosphoglycerate mutase | D-Glycerate 2-phosphate ⇌ 3-Phospho-D-glycerate | default | 5.4.2.1, 5.4.2.11, 5.4.2.12 | I6I73_08710 or I6I73_10795 or I6I73_06030 or I6I73_06170 | -
Glycerate kinase | ATP + (R)-Glycerate → D-Glycerate 2-phosphate + ADP + H+ | default | 2.7.1.165, 2.7.1.31 | I6I73_11920 | -
Hydroxypyruvate reductase (NADPH) | H+ + Hydroxypyruvate + NADPH → (R)-Glycerate + NADP+ | default | 1.1.1.79, 1.1.1.81 | I6I73_10755 | -
Homoserine dehydrogenase (NADPH) | L-Homoserine + NADP+ ⇌ L-Aspartate 4-semialdehyde + H+ + NADPH | default | 1.1.1.3 | I6I73_02485 | -
Aspartate-semialdehyde dehydrogenase | L-Aspartate 4-semialdehyde + NADP+ + Phosphate ⇌ 4-Phospho-L-aspartate + H+ + NADPH | default | 1.2.1.11 | I6I73_06690 | -
Aspartate kinase | L-Aspartate + ATP ⇌ 4-Phospho-L-aspartate + ADP | default | 2.7.2.4 | I6I73_06695 | -
Homoserine kinase | ATP + L-Homoserine → ADP + H+ + O-Phospho-L-homoserine | default | 2.7.1.39 | I6I73_02480 | -
Threonine synthase | H2O + O-Phospho-L-homoserine → Phosphate + L-Threonine | default | 4.2.3.1 | I6I73_11370 | -
Threonine aldolase | L-Threonine → Acetaldehyde + Glycine | default | 4.1.2.48, 4.1.2.5 | I6I73_05235 | -
Alcohol dehydrogenase  reverse rxn  acetaldehyde   ethanol | Acetaldehyde + H+ + NADH ⇌ Ethanol + NAD+ | default | 1.1.1.1, 1.1.1.71 | I6I73_00335 or I6I73_02120 or I6I73_03205 | -
Alcohol dehydrogenase (ethanol) | Ethanol + NAD+ ⇌ Acetaldehyde + H+ + NADH | default | 1.1.1.1, 1.1.1.71 | I6I73_03205 | -
Alcohol dehydrogenase (ethanol, NADP) | Ethanol + NADP+ ⇌ Acetaldehyde + H+ + NADPH | default | 1.1.1.1, 1.1.1.184, 1.1.1.2, 1.1.1.21, 1.1.1.71 | I6I73_02120 | -
Aldehyde dehydrogenase (acetaldehyde, NAD) | Acetaldehyde + H2O + NAD+ → Acetate + 2 H+ + NADH | default | 1.2.1.3, 1.2.1.5 | I6I73_08100 or I6I73_09120 | -
Aldehyde dehydrogenase (acetaldehyde, NADP) | Acetaldehyde + H2O + NADP+ → Acetate + 2 H+ + NADPH | default | 1.2.1.-, 1.2.1.4, 1.2.1.5 | I6I73_08100 or I6I73_09120 | -
L-threonine deaminase | L-Threonine → 2-Oxobutanoate + Ammonium | default | 4.3.1.19 | I6I73_11770 or I6I73_00265 | -
IMP dehydrogenase | H2O + IMP + NAD+ → H+ + NADH + Xanthosine 5'-phosphate | default | 1.1.1.205 | I6I73_02020 or (I6I73_05270 and I6I73_05275) | -
Isopentenyl-diphosphate D-isomerase | Isopentenyl diphosphate ⇌ Dimethylallyl diphosphate | default | 5.3.3.2 | I6I73_10960 | -
Dimethylallyltranstransferase | Dimethylallyl diphosphate + Isopentenyl diphosphate → Geranyl diphosphate + Diphosphate | default | 2.5.1.1 | I6I73_11570 | -
Geranyltranstransferase | Geranyl diphosphate + Isopentenyl diphosphate → Farnesyl diphosphate + Diphosphate | default | 2.5.1.10 | I6I73_03100 | -
Decaprenyl synthase | Farnesyl diphosphate + 7 Isopentenyl diphosphate → All trans Decaprenyl diphosphate + 7 Diphosphate | default | 2.5.1.91 | - | -
Farnesyltranstransferase | Farnesyl diphosphate + Isopentenyl diphosphate → Geranylgeranyl diphosphate + Diphosphate | default | 2.5.1.29 | I6I73_11570 | -
Octaprenyl pyrophosphate synthase | Farnesyl diphosphate + 5 Isopentenyl diphosphate + H+ → All-trans-Octaprenyl diphosphate + 5 Diphosphate | default | 2.5.1.90 | - | -
3-isopropylmalate dehydrogenase | 3-Carboxy-2-hydroxy-4-methylpentanoate + NAD+ → 3-Carboxy-4-methyl-2-oxopentanoate + H+ + NADH | default | 1.1.1.85 | I6I73_02025 | -
2-Oxo-4-methyl-3-carboxypentanoate decarboxylation | 3-Carboxy-4-methyl-2-oxopentanoate + H+ → 4-Methyl-2-oxopentanoate + CO2 | default | 1.1.1.85 | none (spontaneous) | -
3-isopropylmalate dehydratase | 3-Carboxy-2-hydroxy-4-methylpentanoate ⇌ 2-Isopropylmaleate + H2O | default | 4.2.1.33 | I6I73_01905 and I6I73_01910 | -
Mannose 1 phosphate guanylyltransferase | GTP + H+ + D-Mannose 1-phosphate → GDP-D-mannose + Diphosphate | default | 2.7.7.13 | I6I73_04300 | -
Nucleoside-triphosphatase (ATP) | ATP + H2O → ADP + H+ + Phosphate | default | 3.6.1.15, 3.6.1.3, 3.6.1.5, 3.6.1.8, 3.6.3.1, 3.6.3.10, 3.6.3.11, 3.6.3.12, 3.6.3.14, 3.6.3.15, 3.6.3.16, 3.6.3.17, 3.6.3.18, 3.6.3.19, 3.6.3.2, 3.6.3.20, 3.6.3.21, 3.6.3.22, 3.6.3.23, 3.6.3.24, 3.6.3.25, 3.6.3.26, 3.6.3.27, 3.6.3.28, 3.6.3.29, 3.6.3.3, 3.6.3.30, 3.6.3.31, 3.6.3.32, 3.6.3.33, 3.6.3.34, 3.6.3.35, 3.6.3.36, 3.6.3.37, 3.6.3.38, 3.6.3.39, 3.6.3.4, 3.6.3.40, 3.6.3.41, 3.6.3.42, 3.6.3.43, 3.6.3.44, 3.6.3.46, 3.6.3.47, 3.6.3.48, 3.6.3.49, 3.6.3.5, 3.6.3.50, 3.6.3.51, 3.6.3.52, 3.6.3.53, 3.6.3.54, 3.6.3.6, 3.6.3.7, 3.6.3.8, 3.6.3.9, 3.6.4.1, 3.6.4.10, 3.6.4.11, 3.6.4.12, 3.6.4.13, 3.6.4.2, 3.6.4.3, 3.6.4.4, 3.6.4.5, 3.6.4.6, 3.6.4.7, 3.6.4.8, 3.6.4.9 | I6I73_09100 or I6I73_04170 | -
6-phosphogluconolactonase | 6-phospho-D-glucono-1,5-lactone + H2O → 6-Phospho-D-gluconate + H+ | default | 3.1.1.31 | I6I73_01665 | -
Phosphoglucomutase | D-Glucose 1-phosphate ⇌ D-Glucose 6-phosphate | default | 5.4.2.2, 5.4.2.5, 5.4.2.8 | I6I73_09955 or I6I73_01430 | -
Glucose-6-phosphate phosphatase | D-Glucose 6-phosphate + H2O → D-Glucose + Phosphate | default | 3.1.3.58, 3.1.3.9 | I6I73_00500 or I6I73_01430 | -
Hexokinase (D-glucose:ATP) | ATP + D-Glucose → ADP + D-Glucose 6-phosphate + H+ | default | 2.7.1.1, 2.7.1.2 | I6I73_11530 or I6I73_00500 | -
Phosphomannomutase | D-Mannose 1-phosphate ⇌ D-Mannose 6-phosphate | default | 5.4.2.8 | I6I73_11215 or I6I73_04280 | -
Sulfate adenylyltransferase | ATP + H+ + Sulfate → Adenosine 5'-phosphosulfate + Diphosphate | default | 2.7.7.4 | I6I73_09055 and I6I73_09060 | -
Trehalose-phosphatase | H2O + Alpha,alpha'-Trehalose 6-phosphate → Phosphate + Trehalose | default | 3.1.3.12 | I6I73_09645 | -
Xanthine phosphoribosyltransferase | 5-Phospho-alpha-D-ribose 1-diphosphate + Xanthine → Diphosphate + Xanthosine 5'-phosphate | default | 2.4.2.22, 2.4.2.8 | I6I73_07240 or I6I73_09460 | -
ATP maintenance requirement | ATP + H2O → ADP + H+ + Phosphate | default | 3.6.1.15, 3.6.1.3, 3.6.1.5, 3.6.1.8, 3.6.3.1, 3.6.3.10, 3.6.3.11, 3.6.3.12, 3.6.3.14, 3.6.3.15, 3.6.3.16, 3.6.3.17, 3.6.3.18, 3.6.3.19, 3.6.3.2, 3.6.3.20, 3.6.3.21, 3.6.3.22, 3.6.3.23, 3.6.3.24, 3.6.3.25, 3.6.3.26, 3.6.3.27, 3.6.3.28, 3.6.3.29, 3.6.3.3, 3.6.3.30, 3.6.3.31, 3.6.3.32, 3.6.3.33, 3.6.3.34, 3.6.3.35, 3.6.3.36, 3.6.3.37, 3.6.3.38, 3.6.3.39, 3.6.3.4, 3.6.3.40, 3.6.3.41, 3.6.3.42, 3.6.3.43, 3.6.3.44, 3.6.3.46, 3.6.3.47, 3.6.3.48, 3.6.3.49, 3.6.3.5, 3.6.3.50, 3.6.3.51, 3.6.3.52, 3.6.3.53, 3.6.3.54, 3.6.3.6, 3.6.3.7, 3.6.3.8, 3.6.3.9, 3.6.4.1, 3.6.4.10, 3.6.4.11, 3.6.4.12, 3.6.4.13, 3.6.4.2, 3.6.4.3, 3.6.4.4, 3.6.4.5, 3.6.4.6, 3.6.4.7, 3.6.4.8, 3.6.4.9 | - | -
L-asparaginase | L-Asparagine + H2O → L-Aspartate + Ammonium | default | 3.5.1.1, 3.5.1.38, 3.5.5.4 | I6I73_11710 | -
Asparagine synthase (glutamine-hydrolysing) | L-Aspartate + ATP + L-Glutamine + H2O → AMP + L-Asparagine + L-Glutamate + H+ + Diphosphate | default | 6.3.5.4 | I6I73_11480 | -
Phosphoribosylaminoimidazolesuccinocarboxamide synthase | 5-amino-1-(5-phospho-D-ribosyl)imidazole-4-carboxylate + L-Aspartate + ATP → (S)-2-[5-Amino-1-(5-phospho-D-ribosyl)imidazole-4-carboxamido]succinate + ADP + 2 H+ + Phosphate | default | 6.3.2.6 | I6I73_09720 | -